Vps26a: innate immunity interactions
Curated in InnateDB. Organism: Mus musculus.

- Vps26a interacts with Irf8 (physical association; Vps26a dna). chromatin immunoprecipitation array, macrophage, ascites, PMID 21731497